EC 3.1.1.7: acetylcholinesterase (BRENDA) (part 17 of 17)

BRENDA reference 751363
Organisms: Electrophorus electricus
Protein: ache (O42275)
Natural substrates and products: acetylcholine + H2O -> choline + acetate
Substrates and products: acetylthiocholine + H2O -> thiocholine + acetate
Inhibitors (-): 2-oxo-N-[2-(piperidin-1-yl)ethyl]-2H-chromene-3-carboxamide; 7-hydroxy-3-(piperidin-1-ylcarbonyl)-2H-chromen-2-one; ethyl 2-oxo-7-[2-(piperidin-1-yl)ethoxy]-2H-chromene-3-carboxylate; ethyl 7-hydroxy-8-(3-methoxyphenyl)-2-oxo-2H-chromene-3-carboxylate; designed and molecular recognition studies of coumarin-based inhibitors towards acetylcholinesterase (AChE), molecular docking simulations, dissociation constant and bound conformations of these inhibitors within the inhibitor-AChE complex, overview. The docking simulations mimic NMR results; tacrine
Function: physiological function (the enzyme acetylcholinesterase (AChE) exists mainly in the synaptic clefts (between nerves and skeletal muscle) and the central nervous system (CNS) of living organisms, and is mostly responsible for proper muscle functioning as well as signal transmissions. AChE hydrolyzes ACh into choline and acetate ion at synapses with a very fast functioning rate, resulting in the loss of stimulatory activity)
Source tissue: commercial preparation
Names used: AChE

Ali, M.Y.; Seong, S.H.; Reddy, M.R.; Seo, S.Y.; Choi, J.S.; Jung, H.A. Kinetics and molecular docking studies of 6-formyl umbelliferone isolated from Angelica decursiva as an inhibitor of cholinesterase and BACE1 (2017), Molecules, 22, 1604-1616 .
Organisms: Electrophorus electricus
Protein: ache (O42275)
Natural substrates and products: acetylcholine + H2O -> choline + acetate
Inhibitors (-): 2-amino-3-((1R)-1-cyclohexyl-2-[(cyclohexylcarbonyl)amino]ethyl)-6-phenoxyquinazolin-3-ium; 3,5,7,3',4'-pentamethoxyflavone; 6-formyl umbelliferone (isolated from Angelica decursiva, noncompetitive inhibition); 8-formyl umbelliferone (noncompetitive inhibition, forms a hydrogen bond with the Glu199 residue. In addition, residues Trp84, Gly117, Gly118, Phe330, His440, and Gly441 are involved in hydrophobic interactions with the coumarin); Berberine; donepezil; galantamine; molecular docking, modelling, overview; rivastigmine; tacrine; umbelliferone (isolated from Angelica decursiva, forms three hydrogen bonds with the interacting residues Tyr121, Phe288, and Arg289. Residues Phe288 and Arg289 are involved in strong hydrogen bonding interactions with the hydroxyl group at position C-7, and Tyr121 is also involved in hydrogen bonding interactions with the ketone group at position C-2. In particular, important peripheral anionic site (PAS) residues, Trp279 and Tyr334, are involved in hydrogen bonding interactions with umbelliferone)
IC50: 0.00014 mM for Berberine (pH 8.0, 22°C); 0.0167 mM for 6-formyl umbelliferone (pH 8.0, 22°C); 0.01913 mM for 8-formyl umbelliferone (pH 8.0, 22°C); 0.1055 mM for umbelliferone (pH 8.0, 22°C)
Source tissue: commercial preparation
pH optimum: 8 (assay at)
Temperature optimum: 22 °C (assay at room temperature)
Names used: AChE

Mohamed, M.A.; M E Mahdy, E.S.; Ghazy, A.M.; Ibrahim, N.M.; El-Mezayen, H.A.; Ghanem, M.M. Acetylcholinesterases from entomopathogenic nematode Heterorhabditid bacteriophora susceptibility to insecticides and immunological characteristics (2017), Pestic. Biochem. Physiol., 135, 27-34 .
Organisms: Heterorhabditis bacteriophora
Protein: EM2
Natural substrates and products: acetylcholine + H2O -> choline + acetate; acetylcholine + H2O; comment, then products: EM2 choline + acetate
Substrates and products: acetylcholine + H2O -> choline + acetate; acetylcholine + H2O -> EM2 choline + acetate; acetylthiocholine + H2O -> thiocholine + acetate; acetylthiocholine + H2O -> EM2 thiocholine + acetate
Inhibitors (-): acetamiprid complete inhibition; carbofuran complete inhibition; malathion non-competitive inhibition; methomyl complete inhibition; AChE isoenzymes, AChEAII and AChEBI isolated from Heterorhabditid bacteriophora EM2 strain, show insensitivity to inhibition by insecticides in a descending order: methomyl, carbofuran, acetamiprid, oxamyl, malathion. The two AChE isoforms are several folds less sensitive to inhibition by methomyl and carbofuran compared to those previously reported for other insect species. Except for malathion, all the insecticides competitively inhibit Heterorhabditid bacteriophora AChEs with Ki values ranging from 0.10 to 15 mM; oxamyl complete inhibition
Temperature optimum: 35 isozymes AChEAII and AChEBI
Names used: AChE; AChEAII; AChEBI
Specific activity (µmol/min/mg): 200 total activity of AChE in nematodes of strain EM2, pH 8.5, 37°C
pH Optimum: 8.5 isozymes AChEAII and AChEBI
Ki (mM): inhibition kinetics analysis; 0.063 malathion pH 8.5, 37°C, isozyme AChEAII; 0.075 malathion pH 8.5, 37°C, isozyme AChEBI; 0.1 oxamyl pH 8.5, 37°C, isozyme AChEBI; 0.12 oxamyl pH 8.5, 37°C, isozyme AChEAII; 0.75 acetamiprid pH 8.5, 37°C, isozyme AChEBI; 0.85 acetamiprid pH 8.5, 37°C, isozyme AChEAII; 1.25 carbofuran pH 8.5, 37°C, isozyme AChEBI; 2.5 carbofuran pH 8.5, 37°C, isozyme AChEAII; 12.5 methomyl pH 8.5, 37°C, isozyme AChEBI; 15 methomyl pH 8.5, 37°C, isozyme AChEAII
IC50 (mM): 0.087 pH 8.5, 37°C, isozyme AChEBI Heterorhabditis bacteriophora malathion 0.11 pH 8.5, 37°C, isozyme AChEAII Heterorhabditis bacteriophora malathion 0.16 pH 8.5, 37°C, isozyme AChEBI Heterorhabditis bacteriophora oxamyl 0.21 pH 8.5, 37°C, isozyme AChEAII Heterorhabditis bacteriophora oxamyl 1.23 pH 8.5, 37°C, isozyme AChEBI Heterorhabditis bacteriophora acetamiprid 1.4 pH 8.5, 37°C, isozyme AChEBI Heterorhabditis bacteriophora carbofuran 1.64 pH 8.5, 37°C, isozyme AChEAII Heterorhabditis bacteriophora acetamiprid 2.57 pH 8.5, 37°C, isozyme AChEAII Heterorhabditis bacteriophora carbofuran 18 pH 8.5, 37°C, isozyme AChEBI Heterorhabditis bacteriophora methomyl 23 pH 8.5, 37°C, isozyme AChEAII Heterorhabditis bacteriophora methomyl

Mou, X.; Yuan, G.R.; Jiang, H.B.; Liu, Z.; Wang, J.J. Functional characterization of two acetylcholinesterase genes in the brown citrus aphid, Aphis (Toxoptera) citricidus (Kirkaldy), using heterologous expression and RNA interference (2017), Pestic. Biochem. Physiol., 138, 76-83 .
Organisms: Aphis citricidus
Protein: A0A0X9E4F6, A0A0X9FVC0 (A0A0X9E4F6: Aphis citricidus; A0A0X9FVC0: Aphis citricidus)
Natural substrates and products: acetylcholine + H2O -> choline + acetate
Substrates and products: acetylthiocholine + H2O -> thiocholine + acetate; butyrylthiocholine + H2O -> thiocholine + butyrate; propionylthiocholine + H2O -> thiocholine + propionate
Inhibitors (-): Aldicarb; BW284c51; Carbaryl; carbofuran; eserine; isoprocarb; malathion; greater sensitivity of recombinant isozyme TcAChE1 to the 10 tested insecticides compared to isozyme TcAChE2; greater sensitivity of recombinant isozyme TcAChE1 to the 10 tested insecticides compared to isozyme TcAChE2; omethoate; paraoxon-ethyl; propoxur
Ki: inhibition kinetics
KM: Michaelis-Menten kinetics. In comparison, isozyme TcAChE1 has a lower Michaelis-Menten constant value and a higher maximal reaction velocity than recombinant isozyme TcAChE2, indicating a higher affinity for substrates and greater catalytic efficiency, respectively; 0.016 mM for propionylthiocholine (pH 7.3, 37°C, recombinant enzyme); 0.026 mM for acetylthiocholine (pH 7.3, 37°C, recombinant enzyme); 0.056 mM for butyrylthiocholine (pH 7.3, 37°C, recombinant enzyme); 0.062 mM for propionylthiocholine (pH 7.3, 37°C, recombinant enzyme); 0.065 mM for acetylthiocholine (pH 7.3, 37°C, recombinant enzyme); 0.206 mM for butyrylthiocholine (pH 7.3, 37°C, recombinant enzyme)
Function: malfunction (silencing of Tcace1 and Tcace2 by RNA interference significantly increases the susceptibility of Toxoptera citricidus to malathion and carbaryl, silencing of isozyme Tcace1 results in a higher mortality rate than silencing of isozyme Tcace2. Additionally, the specific enzyme activity decreases more after silencing Tcace1 than after silencing Tcace2)
Variants: silencing of isozyme Tcace1 by RNA interference significantly increases the susceptibility of Toxoptera citricidus to malathion and carbaryl, silencing of isozyme Tcace1 results in a highly increased mortality rate. The specific enzyme activity decreases after silencing of Tcace1; silencing of isozyme Tcace2 by RNA interference significantly increases the susceptibility of Toxoptera citricidus to malathion and carbaryl, silencing of isozyme Tcace2 results in an increased mortality rate. The specific enzyme activity decreases after silencing of Tcace2
pH optimum: 7.3 (assay at)
Temperature optimum: 37 °C (assay at)
Cloning: gene Tcace1, DNA and amino acid sequence determination and analysis, recombinant expression of isozyme TcAChE1 in Spodoptera frugiperda Sf9 cells using the baculovirus transfection system, quantitative reverse transcription PCR enzyme expression analysis; gene Tcace2, DNA and amino acid sequence determination and analysis, recombinant expression of isozyme TcAChE2 in Spodoptera frugiperda Sf9 cells using the baculovirus transfection system, quantitative reverse transcription PCR enzyme expression analysis
Names used: acetylcholinesterase 2; AChE; AChE_1; AChE_2; Tcace1; Tcace2; TcAChE1; TcAChE2

Elsebai, M.; Ghabbour, H.; Marzouk, A.; Salmas, R.; Orhan, I.; Senol, F. Amberboin and lipidiol X-ray crystalographic data, absolute configuration and inhibition of cholinesterase (2018), Phytochem. Lett., 27, 44-48 .
Organisms: Homo sapiens
Protein: ACHE (P22303)
Natural substrates and products: acetylcholine + H2O -> choline + acetate
Inhibitors (-): amberboin (a sesquiterpene lactone from extract of Volutaria abyssinica, inhibition mechanism); lipidiol (a sesquiterpene lactone from extract of Volutaria abyssinica, inhibition mechanism); enzyme-inhibitor binding structure from the crystal structure analysis, molecular docking and modelling, overview
IC50: 0.00052 mM for lipidiol (pH and temperature not specified in the publication); 0.00079 mM for amberboin (pH and temperature not specified in the publication)
Names used: AChE

Kaur, K.; Bakke, M.J.; Nilsen, F.; Horsberg, T.E. Identification and molecular characterization of two acetylcholinesterases from the salmon louse, Lepeophtheirus salmonis (2015), PLoS ONE, 10, e0125362 .
Organisms: Lepeophtheirus salmonis
Protein: A0A0A7E9D3, A0A0A7E972 (A0A0A7E9D3: fish and the parasites originated from the western part of the county Finnmark in northern Norway; A0A0A7E972: fish and the parasites originated from the western part of the county Finnmark in northern Norway)
Natural substrates and products: acetylcholine + H2O -> choline + acetate
Inhibitors (-): resistance towards organophosphates is widespread in the marine arthropod Lepeophtheirus salmonis; resistance towards organophosphates is widespread in the marine arthropod Lepeophtheirus salmonis
Function: three-dimensional structure modelling of Lepeophtheirus salmonis AChE variants, overview; physiological function (isozyme Ace1a is possibly active in the cephalothorax, indicating that isozyme Ace1a is likely to play the major role in cholinergic synaptic transmission. Isozyme AChE1a plays an important role in terminating ACh-generated signals at the postsynaptic level)
Source tissue: cephalothorax (isozyme Ace1a is possibly active in the cephalothorax, significant staining for ace1a in the central ganglion and in the posterior part of the intestinal wall in the cephalothorax segment); intestinal wall; isozyme Ace1a is predominantly expressed in different developmental stages compared to isozyme Ace1b. The relative expression level of ace1a is significantly higher than ace1b, especially at the copepodid (26fold) stage followed by preadult females (13fold). The significantly higher transcription level of ace1a suggests that it is the predominantly expressed gene in Lepeophtheirus salmonis
Subunits: three-dimensional structure modelling of Lepeophtheirus salmonis AChE variants, overview
Cloning: gene ace1a, presence of two versions of ace1 gene named ace1a and ace1b, DNA and amino acid sequence determination and analysis, genomic organization, sequence comparisons and phylogenetic analysis and tree, quantitative enzyme expression analysis; gene ace1b, presence of two versions of ace1 gene named ace1a and ace1b, DNA and amino acid sequence determination and analysis, genomic organization, sequence comparisons and phylogenetic analysis and tree, quantitative enzyme expression analysis
Names used: ace1a; ace1b; AChE; AChE1A

Freitas, T.R.; Danuello, A.; Viegas Junior, C.; Bolzani, V.S.; Pivatto, M. Mass spectrometry for characterization of homologous piperidine alkaloids and their activity as acetylcholinesterase inhibitors (2018), Rapid Commun. Mass Spectrom., 32, 1303-1310 .
Organisms: Electrophorus electricus
Protein: ache (O42275)
Natural substrates and products: acetylcholine + H2O -> choline + acetate
Substrates and products: acetylthiocholine + H2O -> thiocholine + acetate
Inhibitors (-): (-)-3-O-acetylcassine (a semisynthetic alkaloid structure and stereochemistry by ESI-MS/MS and EI-MS); (-)-3-O-acetylspectaline (a semisynthetic alkaloid structure and stereochemistry by ESI-MS/MS and EI-MS); (-)-cassine (a piperidine alkaloid isolated from Senna spectabilis flowers, structure and stereochemistry by ESI-MS/MS and EI-MS); (-)-spectaline (a piperidine alkaloid isolated from Senna spectabilis flowers, structure and stereochemistry by ESI-MS/MS and EI-MS); mass spectrometric analysis and inhibitory potency of homologous piperidine alkaloids as acetylcholinesterase inhibitors, overview. Besides other aspects, the 2-methyl-3-hydroxypiperidine moiety is an important interaction site for the observed activity; physostigmine
pH optimum: 8 (assay at)
Temperature optimum: 37 °C (assay at)
Application: medicine (acetylcholinesterase (AChE) inhibition is the standard therapy for Alzheimer's disease (AD), a late-onset neurodegenerative pathology that impacts an individual's memory, motor coordination, and cognition in a progressive and eventually lethal manner. Alzheimer's disease has huge socioeconomic impact, and healthcare research in the twenty-first century has prioritized the development of therapeutic alternatives to treat this condition)
Names used: AChE; AChE type V

Singh, K.D.; Labala, R.K.; Devi, T.B.; Singh, N.I.; Chanu, H.D.; Sougrakpam, S.; Nameirakpam, B.S.; Sahoo, D.; Rajashekar, Y. Biochemical efficacy, molecular docking and inhibitory effect of 2,3-dimethylmaleic anhydride on insect acetylcholinesterase (2017), Sci. Rep., 7, 12483 .
Organisms: Periplaneta americana, Sitophilus oryzae
Protein: A0A0P0DIY6 (collected from Insect Culture centre, at Department of Food Protectant and Infestation Control, CSIR-Central Food Technological Research Institute, Mysore, Karnataka, India) [Periplaneta americana]; collected at ware house of Food Corporation India, Imphal, Manipur, India [Sitophilus oryzae]
Natural substrates and products: acetylcholine + H2O -> choline + acetate [Sitophilus oryzae, Periplaneta americana]
Substrates and products: acetylthiocholine + H2O -> thiocholine + acetate [Sitophilus oryzae, Periplaneta americana]
Inhibitors (-): 2,3-dimethylmaleic anhydride (biochemical efficacy, molecular docking and inhibitory effect on insect acetylcholinesterase. The knockdown activity of 2,3-dimethylmaleic anhydride is associated with in vivo inhibition of AChE, at KD99 dosage, it shows more than 90% inhibition of AChE activity in insects. 2,3-Dimethylmaleic anhydride elicits toxicity in Periplaneta americana primarily by AChE inhibition along with oxidative stress. The compound interacts with 9 amino acids forming hydrogen bonds with Cys198 and Glu199. Residues Glu191, and Phe202 are contributors of polar or electrostatic interaction, whereas the Phe241, Phe200, and Tyr244 are involved in van der Waals interactions) [Periplaneta americana]; 2,3-dimethylmaleic anhydride (biochemical efficacy, molecular docking and inhibitory effect on insect acetylcholinesterase. The knockdown activity of 2,3-dimethylmaleic anhydride is associated with in vivo inhibition of AChE, at KD99 dosage, it shows more than 90% inhibition of AChE activity in insects. 2,3-Dimethylmaleic anhydride elicits toxicity in Sitophilus oryzae primarily by AChE inhibition along with oxidative stress) [Sitophilus oryzae]; pyridostigmine [Periplaneta americana, Sitophilus oryzae]
Function: substrate binding site, structure homology modelling, overview [Periplaneta americana]
Source tissue: neural ganglion [Periplaneta americana]
pH optimum: 8 (assay at) [Sitophilus oryzae, Periplaneta americana]
Temperature optimum: 25-37 °C (assay at) [Sitophilus oryzae, Periplaneta americana]
Names used: AChE [Sitophilus oryzae, Periplaneta americana]

Horn, G.; de Koning, M.C.; van Grol, M.; Thiermann, H.; Worek, F. Interactions between acetylcholinesterase, toxic organophosphorus compounds and a short series of structurally related non-oxime reactivators analysis of reactivation and inhibition kinetics in vitro (2018), Toxicol. Lett., 299, 218-225 .
Organisms: Homo sapiens
Protein: ACHE (P22303)
Natural substrates and products: acetylcholine + H2O -> choline + acetate
Substrates and products: acetylthiocholine + H2O -> thiocholine + acetate; interactions between acetylcholinesterase, toxic organophosphorus compounds and a short series of structurally related non-oxime reactivators, analysis of reactivation and inhibition kinetics in vitro, overview
Activators (+): poisoning by organophosphorus compounds (OP) is characterized by inhibition of the key enzyme acetylcholinesterase (AChE) and potentially fatal outcomes in humans. Insufficient efficacy of the standard therapy with atropine and AChE reactivators (oximes) against certain OP initiates synthesis of non-oxime reactivators, 4-amino-2-[(dimethylamino)methyl]phenol, 4-amino-2-((dimethylamino)methyl)phenol, and 4-amino-2-[[ethyl(methyl)amino]methyl]phenol, basing on the common structure 4-amino-2-((diethylamino)methyl)phenol (ADOC). 10 to 34Fold reactivation potency of compound 4-amino-2-[[ethyl(methyl)amino]methyl]phenol compared to 4-amino-2-((diethylamino)methyl)phenol mainly due to improved affinity, analysis of reactivation and inhibition kinetics in vitro, method. A combination of 4-amino-2-[[ethyl(methyl)amino]methyl]phenol and the bispyridinium oxime HI-6 is tested to reactivate OP-inhibited AChE, the superior reactivator of the respective OP-AChE combination dominates the reactivation process and a synergistic effect cannot be observed. Michaelis reactivation kinetics, Kr, and pseudo-first-order rate constant kobs, overview
Inhibitors (-): cyclosarin (cyclohexylmethylphosphonofluoridate, GF); interactions between acetylcholinesterase, toxic organophosphorus compounds and a short series of structurally related non-oxime reactivators, analysis of reactivation and inhibition kinetics in vitro, overview. A combination of 4-amino-2-[[ethyl(methyl)amino]methyl]phenol and the bispyridinium oxime HI-6 is tested to reactivate OP-inhibited AChE, the superior reactivator of the respective OP-AChE combination dominates the reactivation process and a synergistic effect cannot be observed; O-ethyl-S-[2-(diisopropylamino)-ethyl]-methylphosphonothioate (VX); paraoxonethyl (diethyl-O-4-nitrophenylphosphate, paraoxon, PXE); sarin (isopropylmethylphosphonofluoridate, GB)
Ki: inhibition kinetics, KD, and Michaelis reactivation kinetics, Kr, and pseudo-first-order rate constant kobs
pH optimum: 7.4 (assay at)
Temperature optimum: 37 °C (assay at)
Application: pharmacology (poisoning by organophosphorus compounds (OP) is characterized by inhibition of the key enzyme acetylcholinesterase (AChE) and potentially fatal outcomes in humans. Insufficient efficacy of the standard therapy with atropine and AChE reactivators (oximes) against certain OP initiates synthesis of non-oxime reactivators basing on the common structure 4-amino-2-((diethylamino)methyl)phenol (ADOC). 10 to 34Fold reactivation potency of compound 4-amino-2-[[ethyl(methyl)amino]methyl]phenol compared to 4-amino-2-((diethylamino)methyl)phenol mainly due to improved affinity)
Names used: AChE

Almeida, J.R.; Freitas, M.; Cruz, S.; Leao, P.N.; Vasconcelos, V.; Cunha, I. Acetylcholinesterase in biofouling species characterization and mode of action of cyanobacteria-derived antifouling agents (2015), Toxins, 7, 2739-2756 .
Organisms: Mytilus galloprovincialis, Pollicipes pollicipes, Perforatus perforatus
Protein: Balanus perforatus [Perforatus perforatus]
Natural substrates and products: acetylcholine + H2O -> choline + acetate [Mytilus galloprovincialis, Pollicipes pollicipes, Perforatus perforatus]
Substrates and products: acetyl-beta-methylthiocholine + H2O -> beta-methylthiocholine + acetate [Mytilus galloprovincialis, Perforatus perforatus]; acetyl-beta-methylthiocholine + H2O -> beta-methylthiocholine + acetate (preferred substrate) [Pollicipes pollicipes]; acetylcholine + H2O -> choline + acetate (preferred substrate) [Perforatus perforatus]; acetylthiocholine + H2O -> thiocholine + acetate [Pollicipes pollicipes]; acetylthiocholine + H2O -> thiocholine + acetate (preferred substrate) [Mytilus galloprovincialis, Perforatus perforatus]; butyrylthiocholine + H2O -> thiocholine + butyrate (very low activity) [Mytilus galloprovincialis]; butyrylthiocholine + H2O -> thiocholine + butyrate (low activity) [Perforatus perforatus]; Mytilus galloprovincialis ChE degrades preferentially acetylthiocholine (AcSCh), followed by acetyl-beta-methylthiocholine (AbSCh) and propionylthiocholine (PrSCh), while butyrylthiocholine (BuSCh) is poorly hydrolysed. About 9% to 10% of the ChE activity observed, with AcSCh as substrate, is probably due to other esterases (CoEs) activity [Mytilus galloprovincialis]; Perforatus perforatus ChE degrades preferentially acetylthiocholine (AcSCh), and acetyl-beta-methylthiocholine (AbSCh), followed by propionylthiocholine (PrSCh), and shows only low activity with butyrylthiocholine (BuSCh) [Perforatus perforatus]; Pollicipes pollicipes ChE degrades preferentially propionylthiocholine (PrSCh), followed by acetyl-beta-methylthiocholine (AbSCh) and acetylthiocholine (AcSCh), while butyrylthiocholine (BuSCh) is not hydrolysed [Pollicipes pollicipes]; propionylthiocholine + H2O -> thiocholine + propionate [Mytilus galloprovincialis, Pollicipes pollicipes, Perforatus perforatus]
Inhibitors (-): BW284c51 (a specific inhibitor of AChE, strongly inhibits ChE activity at all concentrations tested, 0.00625-0.2 mM) [Mytilus galloprovincialis, Perforatus perforatus]; BW284c51 (a specific inhibitor of AChE, moderately inhibits ChE activity at all concentrations tested, 0.00625-0.2 mM) [Pollicipes pollicipes]; Cu2+ (slight inhibition of ChE activity at 0.0125-0.4 mM) [Mytilus galloprovincialis, Pollicipes pollicipes]; eserine (a nonspecific inhibitor of ChEs, strongly inhibits the ChE activity at all concentrations tested, 0.00625-0.2 mM) [Mytilus galloprovincialis]; eserine (a nonspecific inhibitor of ChEs, strongly inhibits ChE activity at all concentrations tested, 0.00625-0.2 mM) [Perforatus perforatus]; eserine (a nonspecific inhibitor of ChEs, moderately inhibits ChE activity at all concentrations tested, 0.00625-0.2 mM) [Pollicipes pollicipes]; for tetra(monoisopropyl)diphosphortetramide (iso-OMPA), a specific inhibitor for BuChE, no inhibition of ChE activity is observed at any concentration tested, 0.25-8.0 mM. Cyanobacterial extracts with AChE inhibition and induction potential, overview [Mytilus galloprovincialis, Pollicipes pollicipes]; for tetra(monoisopropyl)diphosphortetramide (iso-OMPA), a specific inhibitor for BuChE, no inhibition of ChE activity is observed at any concentration tested, 0.25-8.0 mM. Cu2+ is a poor inhibitor of ChE activity at 0.0125-0.4 mM. Cyanobacterial extracts with AChE inhibition and induction potential, overview [Perforatus perforatus]
KM: Michaelis-Menten kinetic modelling [Mytilus galloprovincialis, Pollicipes pollicipes, Perforatus perforatus]; 0.00289 mM for butyrylthiocholine (pH 7.2, 25°C) [Mytilus galloprovincialis]; 0.01404 mM for acetyl-beta-methylthiocholine (pH 7.2, 25°C) [Mytilus galloprovincialis]; 0.02218 mM for acetylthiocholine (pH 7.2, 25°C) [Mytilus galloprovincialis]; 0.02297 mM for acetylthiocholine (pH 7.2, 25°C) [Pollicipes pollicipes]; 0.03607 mM for propionylthiocholine (pH 7.2, 25°C) [Mytilus galloprovincialis]; 0.09681 mM for acetyl-beta-methylthiocholine (pH 7.2, 25°C) [Pollicipes pollicipes]; 0.2206 mM for acetyl-beta-methylthiocholine (pH 7.2, 25°C) [Perforatus perforatus]; 0.2359 mM for acetylthiocholine (pH 7.2, 25°C) [Perforatus perforatus]; 1.418 mM for butyrylthiocholine (pH 7.2, 25°C) [Perforatus perforatus]; 3.717 mM for propionylthiocholine (pH 7.2, 25°C) [Pollicipes pollicipes]; 27.912 mM for propionylthiocholine (pH 7.2, 25°C) [Perforatus perforatus]
Source tissue: foot [Mytilus galloprovincialis]; muscle [Mytilus galloprovincialis]; shell capitulum [Pollicipes pollicipes]; soft body part [Pollicipes pollicipes, Perforatus perforatus]
pH optimum: 7.2 (assay at) [Mytilus galloprovincialis, Pollicipes pollicipes, Perforatus perforatus]
Temperature optimum: 25 °C (assay at) [Mytilus galloprovincialis, Pollicipes pollicipes, Perforatus perforatus]
Names used: AChE [Mytilus galloprovincialis, Pollicipes pollicipes, Perforatus perforatus]; ChE [Mytilus galloprovincialis, Pollicipes pollicipes, Perforatus perforatus]

Ceylan, H.; Erdogan, O. Cloning, expression, and characterization of human brain acetylcholinesterase in Escherichia coli using a SUMO fusion tag (2017), Turk. J. Biol., 41, 77-87 .
Organisms: Homo sapiens
Protein: ACHE (P22303)
Natural substrates and products: acetylcholine + H2O -> choline + acetate
Substrates and products: acetylthiocholine + H2O -> thiocholine + acetate (activity of AChE is determined by Ellman's method using acetylthiocholine iodide as a substrate)
KM: 0.63 mM for acetylthiocholine (pH 8.0, 22°C, recombinant SUMO-His6-tagged enzyme)
Source tissue: brain
Post-translational modification: glycosylation is required for membrane trafficking. When considered in this regard, the use of Escherichia coli seems to be compatible for recombinant hAChE production
Subunits: x * 90000, about, recombinant SUMO-His6-tagged enzyme, SDS-PAGE
pH optimum: 9 (recombinant SUMO-His6-tagged enzyme)
Temperature optimum: 22 °C (room temperature, recombinant SUMO-His6-tagged enzyme)
Cloning: gene ache, recombinant expression of SUMO-His6-tagged human brain acetylcholinesterase in Escherichia coli strain BL21(DE3), method evaluation, overview
Purification: recombinant SUMO-His6-tagged enzyme from Escherichia coli strain BL21(DE3) by nickel affinity chromatography
Names used: AChE; hAChE

Komersova, A.; Kovarova, M.; Komers, K.; Lochar, V.; Cegan, A. Why is the hydrolytic activity of acetylcholinesterase pH dependent? Kinetic study of acetylcholine and acetylthiocholine hydrolysis catalyzed by acetylcholinesterase from electric eel (2018), Z. Naturforsch. C, 73, 345-351 .
Organisms: Electrophorus electricus
Protein: ache (O42275)
Natural substrates and products: acetylcholine + H2O -> choline + acetate
Substrates and products: acetylthiocholine + H2O -> thiocholine + acetate
KM: Michaelis-Menten kinetic analysis and modelling with increasing pH of the reaction mixture with substrate acetlycholine and acetylthiocholine, deteiled overview
Source tissue: commercial preparation
pH optimum: 8-9.5
pH range: 4.8-9.8 (at this pH range, the enzyme activity forms a sigmoid increasing curve with maximum catalytic activity at pH 8.0-9.5)
Temperature optimum: 25 °C (assay at)
Names used: AChE

da Silva, A.S.; Santurio, J.M.; Roza, L.F.; Bottari, N.B.; Galli, G.M.; Morsch, V.M.; Schetinger, M.R.C.; Baldissera, M.D.; Stefani, L.M.; Radavelli, W.M.; Tomasi, T.; Boiago, M.M. Aflatoxins produced by Aspergillus parasiticus present in the diet of quails increase the activities of cholinesterase and adenosine deaminase (2017), Microb. Pathog., 107, 309-312 .
Organisms: Coturnix coturnix
Substrates and products: butyryl choline + H2O -> butyrate + choline
Function: physiological function (increased activity as an effect of aflatoxins intoxication contributes directly to the inflammatory process and tissue damage, and might be involved in disease development)
Expression: up-regulated (adenosine deaminase level increases in animals intoxicated by aflatoxin compared to the control group)
Source tissue: blood serum (activity increases in serum of animal intoxicated by aflatoxins (group B))
Names used: AChE